phosphatidic acid-selective phospholipase A1
KEGG ortholog K19404
Symbol: LIPH_I
EC: 3.1.1.-

Diseases
- Woolly hair (H00667)
- Localized autosomal recessive hypotrichosis (H00784)
- Hypotrichosis (H00786)

Functional classification
- KEGG Orthology (KO) > Not Included in Pathway or Brite > Unclassified: metabolism > Enzymes with EC numbers

Genes in model organisms
- Homo sapiens (human): LIPI, LIPH
- Mus musculus (house mouse): Liph, Lipi
- Rattus norvegicus (rat): Lipi, Liph
- Danio rerio (zebrafish): lipib, lipia

References
- Hiramatsu T et al. Biochemical and molecular characterization of two phosphatidic acid-selective phospholipase A1s, mPA-PLA1alpha and mPA-PLA1beta. J Biol Chem 278:49438-47 (2003) PMID:12963729
